Candidate Homo sapiens genes, from OCR of the figure and alias matching: MAVS, TLR4, TRAF3, TBK1, IFNAR2, IFNAR1, IRF3, IRF7, TLR3, TLR8, TLR7, TLR9, MYD88, TRAF6, STAT1, STAT2, IRF9, JAK1, TYK2

Caption: Overview of type I interferon induction and signalling. Activation of PRRs such as TLR4, TLR3, TLR7, TLR8 and RIG-I results in signal transduction and activation of the transcription factors IRF3 and IRF7, leading to production of IFN-I. IFN-I binds to the IFNAR1/IFNAR2 heterodimer and signals in both a paracrine and autocrine manner via the JAK/STAT pathway to upregulate interferon regulated genes which act to protect the host against noxious agents such as viruses and bacteria.
Paper: Type I Interferon and the Spectrum of Susceptibility to Viral Infection and Autoimmune Disease: A Shared Genomic Signature. Jamie A. Sugrue, et al. Front Immunol. 2021;12:757249. PMC8669998, F1
Pathway figure: Type I Interferon and the Spectrum of Susceptibility to Viral Infection and Autoimmune Disease: A Shared Genomic Signature
